Reaction: 2-methoxy-6-(all-trans-polyprenyl)phenol,ferredoxin:oxygen oxidoreductase (4-hydroxylating)
KEGG reaction R13426

Equation
2-Polyprenyl-6-methoxyphenol + 2 Reduced [2Fe-2S] ferredoxin + Oxygen + 2 H+ <=> 2-Methoxy-6-all-trans-polyprenyl-1,4-benzoquinol + 2 Oxidized [2Fe-2S] ferredoxin + H2O

Compounds
- H2O (C00001, H2O)
- Oxygen (C00007, O2)
- H+ (C00080, H)
- 2-Polyprenyl-6-methoxyphenol (C17552, C12H16O2(C5H8)n)
- 2-Methoxy-6-all-trans-polyprenyl-1,4-benzoquinol (C19858, C12H16O3(C5H8)n)
- Reduced [2Fe-2S] ferredoxin (C22150)
- Oxidized [2Fe-2S] ferredoxin (C22151)

Enzymes
- 2-methoxy-6-polyprenylphenol 4-hydroxylase (EC 1.14.15.46)

Orthologs
- 4-hydroxy-3-polyprenylbenzoate 5-hydroxylase / 2-methoxy-6-polyprenylphenol 4-hydroxylase (COQ6, K06126): human COQ6; budding yeast COQ6; Arabidopsis AT3G24200
